Organism: Bacillus subtilis 168
Source: SubtiWiki

Genes in order:
1. spoIISA (BSU_12830): toxin
2. spoIISB (BSU_12820): anti-toxin

Sigma factor: sigK

Operon: spoIISA to spoIISB operon
